MNXR202222: reaction in the MetaNetX namespace

Reaction: reduced [NADPH--hemoprotein reductase] (MNXM1090405) + 32-hydroxylanosterol (MNXM6860) + O2 (MNXM735438) = oxidized [NADPH--hemoprotein reductase] (MNXM1090406) + 32-oxolanosterol (MNXM6859) + 2 H2O (WATER)
Not balanced or not checked.
Compounds:
- reduced [NADPH--hemoprotein reductase] (MNXM1090405; rheaG:11964)
- 32-hydroxylanosterol (MNXM6860; chebi:166806), C30H50O2, charge 0, SMILES CC(C)=CCC[C@@H](C)[C@H]1CC[C@@]2(CO)C3=C(CC[C@]12C)[C@@]1(C)CC[C@H](O)C(C)(C)[C@@H]1CC3
- O2 (MNXM735438; chebi:15379), O2, charge 0, SMILES O=O
- oxidized [NADPH--hemoprotein reductase] (MNXM1090406; rheaG:11965)
- 32-oxolanosterol (MNXM6859; chebi:166681), C30H48O2, charge 0, SMILES CC(C)=CCC[C@@H](C)[C@H]1CC[C@@]2(C=O)C3=C(CC[C@]12C)[C@@]1(C)CC[C@H](O)C(C)(C)[C@@H]1CC3
- H2O (WATER; mnx:WATER), H2O, charge 0, SMILES [H]O[H]

The same reaction in each source database:
- Rhea 75107: 32-hydroxylanosterol + reduced [NADPH--hemoprotein reductase] + O2 = 32-oxolanosterol + oxidized [NADPH--hemoprotein reductase] + 2 H2O + H(+)
